Organism: Homo sapiens
Source: GPCRdb, functional category of intercellular communication
Parent category: receptor

Members (3):
- ADGRB1, ADGRB2, ADGRB3

Category: class b2 adhesion adhesion adgrb